Dopamine receptor (DR) signaling pathways.DRs belong to the G protein-coupled receptor (GPCR) superfamily and have been divided into two main subclasses, D1-like and D2- like based on their ability to regulate cAMP levels
Dopamine: an immune transmitter. Sarah Thomas Broome, et al. Neural Regen Res. 2020 Dec;15(12):2173-2185. PMC7749467, Figure 3

Dopamine receptor (DR) signaling pathways.DRs belong to the G protein-coupled receptor (GPCR) superfamily and have been divided into two main subclasses, D1-like and D2- like based on their ability to regulate cAMP levels. This figure illustrates the beginning of the neuronal canonical signalling pathway with D1-like receptors activating adenylyl cyclase (AC) and increasing 3',5'-cyclic adenosine monophosphate (cAMP) concentration, while D2-like receptors inhibit AC and consequently reduce cAMP production. We also show how immune cells types have been shown to respond to dopamine (DA). However, limited research is available on how these responses occur. Cells represented include astrocytes (light blue), microglia (dark blue), T lymphocytes (cyan), B lymphocytes (green), neutrophils (yellow), macrophages (pink), dendritic cells (red) and natural killer cells (orange).
